Relations of Homo sapiens NEDD1 in PhosphoSitePlus, through Pathway Commons

NEDD1 has its phosphorylation controlled by AURKA [PMID 22595525, 23273898, 23749302, 27251275, 31028180]; CDK1 [PMID 18669648, 18691976, 19509060, 20860994, 21690413, 21712546 and 13 more]; NEK9 [PMID 20860994, 22595525, 22818914, 23749302, 25159151, 27251275]; PLK1 [PMID 18691976, 19509060, 20097925, 20363803, 20860994, 21712546 and 8 more]; PLK4 [PMID 20860994, 22595525, 23186163, 23312004, 33351100].